The Anion Transporting Perenosin (Perenosin) Family (TC 1.D.59)

Transporter Classification Database family. Class 1: Channels/Pores; subclass 1.D: Non-Ribosomally Synthesized Channels.

Perenosins represent a new class of anion transporters consisting of a pyrrole linked through an imine to either an indole, benzimidazole or indazole. The indole containing members of the perenosin family function as effective transmembrane Cl-/NO3- antiporters and H+/Cl- cotransporters in a manner similar to the prodigiosenes (TC# 1.D.58). The compounds reduce the viability of several types of cancer cells (Van Rossom et al. 2016).